MSH5: pathway-derived functional interactions
Reactome functional interaction network. Organism: Homo sapiens.

- MSH5 is acted on by [expression control] BCLAF1, MYC, SIRT6.
- MSH5 is functionally linked, without direction, to [same complex, shared input] ATM, BLM, BRCA2, CDK4, MSH4, RPA1, RPA2, RPA3, TOP3A.
- MSH5 is functionally linked, without direction, to [shared input] CDK2, DMC1, H2AX, H3-4, H4C1, MLH1, MLH3, RAD51.